A pathway in Mus musculus.

Steps of the pathway (the order is not curated; it follows the arrows of the diagram):
1. Ar -- P
2. Ar leads to Mdm2
3. Mdm2 leads to Ar
4. Ar leads to Ar
5. Ar -- Akt1
6. Ar leads to Rac3
7. Ar -- D
8. Akt1 leads to Appl1
9. Appl1 -- Appl1
10. Gm13882 leads to Il6st
11. Pten leads to Akt1
12. Akt1 leads to Ar
13. Rchy1 leads to Ar
14. Ar leads to Nr5a1
15. Ar leads to Rchy1
16. Ar leads to Pxn
17. Ar leads to Rb1
18. Ar leads to Uxt
19. Ar leads to Esr1
20. Ar leads to Slc25a4
21. Ar leads to Ncor2
22. Ar leads to Prmt1
23. Pa2g4 leads to Mmp1a
24. Pias3 leads to Stat3
25. P leads to Brca1
26. P -- Ar
27. Ar -- Ube2i
28. Ube2i leads to Nr2c2
29. D leads to Nsd1
30. D leads to Gtf2f2
31. Tgif1 leads to Sin3a
32. D -- Ep300
33. Ccnh leads to Nr3c1
34. Ccnh -- Cdk7
35. Nr3c1 -- P
36. Ube3a leads to Esr1
37. Esr1 -- P
38. Ctdp1 leads to Ube3a
39. Esr2 -- P
40. Flna leads to Flna (dashed line)
41. Pnrc1 leads to Pnrc1 (dashed line)
42. Senp1 leads to Hdac1
43. Proteins in a complex interaction -- Proteins in a complex interaction

Also drawn, without a connecting line: Nr0b1

Gene products (112): Cdk1, Hdac1, Ar, Src, Ncoa4, Nr3c1, Prmt1, Rb1, Etv5, Pias4, Esr1, Bag1, Hmgb2, Raf1, Ncor2, Jun, Calr, Patz1, ras, Kat7, Stat3, Akt1, Rnf14, Ccne1, Spdef, Rnf4, Stub1, Runx2, Il6st, Senp1, Pou2f2, Nr0b2, Ube2i, Atf2, Igf1, Smad4, Nsd1, Cox5b, Ctnnb1, Tle5, Rchy1, Il6, Gtf2h1, Cav1, Ctdp1, Ranbp9, Uxt, Ccnh, Pten, Appl1, Fhl2, Gtf2f1, Ube3a, Pnrc1, Rela, Hmgb1-ps7, Egfr, Ghr, Pias2, Trp53, Nrip1, Pak6, Cdk7, Ep300, Slc25a4, Flna, Rad54l2, Hipk3, Map2k1, Casp1, Plagl1, Ncoa2, Brca1, Esr2, Nr2c2, Tgif1, Pias3, Cdc25b, Mmp1a, Casp8, Sry, Casp3, Casp7, Hspa1a, Pa2g4, Nr5a1, Svil, Nr0b1, Crebbp, Ccnd1, Ncoa1, Gm13882, Mdm2, Ywhah, Ran, Pxn, Pias1, Tgfb1i1, Ncoa3, Smad3, Rac3, Sp1, Kat5, Pou2f1, Mapk1, Gtf2f2, Cdk9, Sin3a, Psmc3ip, Tmf1, Runx1, Cdc37

Pathway name: Androgen receptor signaling pathway
Organism: Mus musculus. WikiPathways WP252.
This pathway was inferred from Homo sapiens pathway WP138(r20973)] with a 93% conversion rate.
Classified as: androgen signaling pathway

The androgen receptor is a member of the nuclear receptor family of ligand activated transcription factors. These receptors bind to steroid hormones, thyroid hormone, retinoids and vitamin D among others, dimerize and bind to DNA. Its ligands include testosterone, dehydroepiandrosterone and androstenedione. Stimulation of the receptor activates the SMAD signaling module.
Source: NetPath

Diagram labels: Androgen Independent; Accession Number: NetPath 2; cellmap:2; CY->NU; Receptor; Ligand; Molecule in the pathway; Enzyme complex; Molecular association; (Protein-protein interaction); Reactions through unknown mechanisms/molecules; Autophosphorylation; Acetylation; Deacetylation; Glycosylation; Methylation; Demethylation; Palmitoylation; Phosphorylation; Dephosphorylation; Proteolytic Cleavage; Sumoylation; DeSumoylation; Ubiquitination; Deubiquitination; Activation; Inhibition; Recruitment; Control; Translocation; Cytoplasm; Extracellular; Endosome; Endoplasmic reticulum; Golgi appparatus; Mitochondrion; Nucleus; Plasma membrane
References:
- Mooradian AD et al. (1987) Biological actions of androgens. Endocr Rev. PMID 3549275
- Bardin CW et al. (1983) Progestins can mimic, inhibit and potentiate the actions of androgens. Pharmacol Ther. PMID 6371845
- Heinlein CA et al. (2002) The roles of androgen receptors and androgen-binding proteins in nongenomic androgen actions. Mol Endocrinol. PMID 12351684
- Davison SL et al. (2006) Androgen physiology. Semin Reprod Med. PMID 16633980
- Raudrant D et al. (2003) Progestogens with antiandrogenic properties. Drugs. PMID 12600226
- Roy AK et al. (1999) Regulation of androgen action. Vitam Horm. PMID 9949684
- Holterhus PM et al. (2002) Anabolic steroids, testosterone-precursors and virilizing androgens induce distinct activation profiles of androgen responsive promoter constructs. J Steroid Biochem Mol Biol. PMID 12589933